# guanosine deoxyribonucleotides de novo biosynthesis II (PWY-7222)

Organism: Pseudomonas aeruginosa PAO1
Source: PAMDB

## Proteins
Anaerobic ribonucleoside-triphosphate reductase (nrdD, PA1920); Ribonucleoside-diphosphate reductase 1 subunit alpha (nrdA, PA1156); Ribonucleoside-diphosphate reductase 1 subunit beta (nrdB, PA1155); Nucleoside diphosphate kinase (ndk, PA3807)

## Metabolites
ATP; ADP; dGTP; GTP; H2O; dGDP; GDP

## Reactions of these enzymes among the pathway's metabolites
1. dGDP + Adenosine triphosphate => Adenosine diphosphate + dGTP + ADP; enzyme: Nucleoside diphosphate kinase (ndk)
2. GDP + ATP => GTP + ADP; enzyme: Nucleoside diphosphate kinase (ndk)